Reactions of EC class 3.1.1 outside named pathways (BKMS-react) (part 2 of 2)

- acylcarnitine hydrolase (EC 3.1.1.28): O-(long-chain-acyl)-L-carnitine + H2O = L-carnitine + long-chain fatty acid + H+
   note: natural substrates, generic
   ids: MetaCyc ACYLCARNITINE-HYDROLASE-RXN
- aminoacyl-tRNA hydrolase (EC 3.1.1.29): H2O + N-modified aminoacyl-[tRNA] = uncharged tRNA + N-modified amino acid + H+
   note: natural substrates, generic, nucleotide
   ids: MetaCyc AMINOCYL-TRNA-HYDROLASE-RXN
- fatty-acyl-ethyl-ester synthase (EC 3.1.1.67): long-chain acyl ethyl ester + H2O = long-chain fatty acid + ethanol + H+
   note: natural substrates, generic
   ids: MetaCyc FATTY-ACYL-ETHYL-ESTER-SYNTHASE-RXN
- protein-glutamate methylesterase (EC 3.1.1.61): [protein]-L-glutamate-O5-methyl-ester + H2O = [protein]-alpha-L-glutamate + methanol + H+
   note: natural substrates, protein
   ids: MetaCyc MCPMETEST-RXN
- phosphatidylinositol deacylase (EC 3.1.1.52): 1-phosphatidyl-1D-myo-inositol + H2O = 2-lysophosphatidyl-D-myo-inositol + carboxylate + H+
   note: natural substrates
   ids: MetaCyc PHOSPHATIDYLINOSITOL-DEACYLASE-RXN
- carboxylesterase (EC 3.1.1.1): (-)-methyl jasmonate + H2O = (-)-jasmonate + methanol + H+
   note: natural substrates
   ids: MetaCyc RXN-10767
-  (EC 3.1.1): vinyl acetate + H2O = allyl alcohol + formate
   note: natural substrates
   ids: MetaCyc RXN-12087
- rhamnogalacturonan acetylesterase (EC 3.1.1.86): 2-O-acetylated rhamnogalacturonan I + H2O = rhamnogalacturonan type I + acetate
   note: natural substrates
   ids: MetaCyc RXN-12097
- rhamnogalacturonan acetylesterase (EC 3.1.1.86): 3-O-acetylated rhamnogalacturonan I + H2O = rhamnogalacturonan type I + acetate
   note: natural substrates
   ids: MetaCyc RXN-12098
- carboxylesterase (EC 3.1.1.1): (2-hydroxyphenyl)methyl 1-hydroxy-6-oxocyclohex-2-ene-1-carboxylate + H2O = 1-hydroxy-6-oxocyclohex-2-ene-1-carboxylate + salicyl alcohol + H+
   note: natural substrates
   ids: MetaCyc RXN-12252
- protein phosphatase methylesterase-1 (EC 3.1.1.89): [phosphatase 2A protein] C-terminal L-leucine methyl ester + H2O = [phosphatase 2A protein] C-terminal L-leucine + methanol + H+
   note: natural substrates, protein
   ids: MetaCyc RXN-12322
-  (EC 3.1.1): 1,3-diglyceride + H2O = monoglyceride + fatty acid
   note: natural substrates
   ids: MetaCyc RXN-12433
- aminoacyl-tRNA hydrolase (EC 3.1.1.29): L-asparaginyl-[tRNAAsn] + H2O = L-asparagine + tRNAAsn + H+
   note: natural substrates, nucleotide
   ids: MetaCyc RXN-12460
- 11-cis-retinyl-palmitate hydrolase (EC 3.1.1.63): 11-cis-retinyl ester + H2O = 11-cis-retinol + fatty acid
   note: natural substrates
   ids: MetaCyc RXN-12564
- chlorophyllase (EC 3.1.1.14): pheophytin b + H2O = H+ + pheophorbide b + phytol
   note: natural substrates
   ids: MetaCyc RXN-12686
-  (EC 3.1.1): mycophenolate mofetil + H2O = mycophenolate + 2-morpholinoethanol + H+
   note: natural substrates
   ids: MetaCyc RXN-13606
- acetylesterase (EC 3.1.1.6): sophorosyloxyfatty acid 6,6''-diacetate + H2O = sophorosyloxyfatty acid  O(6'')-acetate + acetate + H+
   note: natural substrates
   ids: MetaCyc RXN-13889
- acetylesterase (EC 3.1.1.6): sophorosyloxyfatty acid  O(6'')-acetate + H2O = sophorosyloxyfatty acid + acetate + H+
   note: natural substrates
   ids: MetaCyc RXN-13890
- monoterpene epsilon-lactone hydrolase (EC 3.1.1.83): (4R,7S)-7-isopropyl-4-methyloxepan-2-one + H2O = (3R,6S)-6-hydroxy-3,7-dimethyloctanoate + H+
   note: natural substrates
   ids: MetaCyc RXN-14247
-  (EC 3.1.1): N-(2,3-dihydroxybenzoyl)-L-serine trimer + H2O = N-(2,3-dihydroxybenzoyl)-L-serine dimer + N-(2,3-dihydroxybenzoyl)-L-serine + H+
   note: natural substrates
   ids: MetaCyc RXN-14478
-  (EC 3.1.1): N-(2,3-dihydroxybenzoyl)-L-serine dimer + H2O = N-(2,3-dihydroxybenzoyl)-L-serine + H+
   note: natural substrates
   ids: MetaCyc RXN-14479
-  (EC 3.1.1): 4-O-methylrhodomycinone D + H2O = 10-carboxy-13-deoxydaunorubicin + methanol + H+
   note: natural substrates
   ids: MetaCyc RXN-14861
- aclacinomycin methylesterase (EC 3.1.1.95): aclacinomycin A + H2O = 15-demethoxy-aclacinomycin A + methanol + H+
   note: natural substrates
   ids: MetaCyc RXN-14863
- aclacinomycin methylesterase (EC 3.1.1.95): epsilon-rhodomycinone + H2O = 15-demethoxy-epsilon-rhodomycinone + methanol + H+
   note: natural substrates
   ids: MetaCyc RXN-14865
- galactolipase (EC 3.1.1.26): 1-18:1-2-16:0-monogalactosyldiacylglycerol + H2O = sn-1-lyso-2-16:0-monogalactosyldiacylglycerol + oleate + H+
   note: natural substrates, generic
   ids: MetaCyc RXN-14912
- D-aminoacyl-tRNA deacylase (EC 3.1.1.96): D-aminoacyl-[tRNA] + H2O = D-amino acid + uncharged tRNA + H+
   note: natural substrates, generic, nucleotide
   ids: MetaCyc RXN-15041
-  (EC 3.1.1): D-galactaro-1,4-lactone + H2O = galactarate + H+
   note: natural substrates
   ids: MetaCyc RXN-15903
- [Wnt protein] O-palmitoleoyl-L-serine hydrolase (EC 3.1.1.98): [Wnt protein]-O-palmitoleoyl-L-serine + H2O = [Wnt protein]-L-serine + palmitoleate + H+
   note: natural substrates, protein
   ids: MetaCyc RXN-16482
-  (EC 3.1.1.M1): pedunculagin = ellagate + D-glucopyranose
   note: natural substrates
   ids: MetaCyc RXN-16522
- teichoic acid D-alanine hydrolase (EC 3.1.1.103): [(4-D-Ala)-(2-GlcNAc)-Rib-ol-P]n-Gro-P-Gro-P-beta-D-ManNAc-(1rarr4)-alpha-D-GlcNAc-P-peptidoglycan + H2O = [(2-GlcNAc)-Rib-ol-P]n-Gro-P-Gro-P-beta-D-ManNAc-(1rarr4)-alpha-D-GlcNAc-PP-peptidoglycan + D-alanine + H+
   note: natural substrates, polymer
   ids: MetaCyc RXN-18010
- acylcarnitine hydrolase (EC 3.1.1.28): O-medium-chain-acyl-L-carnitine + H2O = L-carnitine + medium chain fatty acid + H+
   note: natural substrates, generic
   ids: MetaCyc RXN-18548
- hormone-sensitive lipase (EC 3.1.1.79): triglyceride + H2O = diglyceride + fatty acid + H+
   note: natural substrates
   ids: MetaCyc RXN-19278
- lysophospholipase (EC 3.1.1.5): 1-lysophosphatidylethanolamine + H2O = carboxylate + sn-glycero-3-phosphoethanolamine + H+
   note: natural substrates
   ids: MetaCyc RXN-19311
- lysophospholipase (EC 3.1.1.5): 2-lysophosphatidylethanolamine + H2O = carboxylate + sn-glycero-3-phosphoethanolamine + H+
   note: natural substrates
   ids: MetaCyc RXN-19312
- acetylesterase (EC 3.1.1.6): cis-vaccenyl acetate + H2O = cis-vaccenyl alcohol + acetate + H+
   note: natural substrates
   ids: MetaCyc RXN-19416
- iron(III)-enterobactin esterase (EC 3.1.1.108): iron(III)-enterobactin complex + H2O + H+ = iron(III)-[N-(2,3-dihydroxybenzoyl)-L-serine] complex + N-(2,3-dihydroxybenzoyl)-L-serine
   note: natural substrates
   ids: MetaCyc RXN-20025
-  (EC 3.1.1): acetylated homogalacturonan + H2O = pectate + acetate + H+
   note: natural substrates, polymer
   ids: MetaCyc RXN-20146
- phospholipid sn-1 acylhydrolase (EC 3.1.1.118): phosphatidylinositol + H2O = 1-lysophosphatidyl-D-myo-inositol + fatty acid + H+
   note: natural substrates, generic
   ids: MetaCyc RXN-20520
- phospholipid sn-1 acylhydrolase (EC 3.1.1.118): 1-acyl-2-arachidonoyl-sn-glycerol 3-phosphate + H2O = 2-arachidonoyl-sn-glycerol 3-phosphate + fatty acid + H+
   note: natural substrates, generic
   ids: MetaCyc RXN-20530
- phospholipid sn-1 acylhydrolase (EC 3.1.1.118): 1-stearoyl-2-arachidonoyl-sn-glycero-3-phospho-1D-myo-inositol 4,5-biphosphate + H2O = 2-arachidonoyl-sn-glycero-3-phospho-D-myo-inositol 4,5-bisphosphate + stearate + H+
   note: natural substrates
   ids: MetaCyc RXN-20539
- phospholipid sn-1 acylhydrolase (EC 3.1.1.118): 1-stearoyl-2-arachidonoyl-sn-glycerol 3-phosphate + H2O = 2-arachidonoyl-sn-glycerol 3-phosphate + stearate + H+
   note: natural substrates
   ids: MetaCyc RXN-20540
- phospholipase A2 (EC 3.1.1.4): phosphatidylserine + H2O = 2-lysophosphatidylserine + fatty acid + H+
   note: natural substrates, generic
   ids: MetaCyc RXN-20543
- phosphatidylserine sn-1 acylhydrolase (EC 3.1.1.111): 2-lysophosphatidylserine + H2O = glycerophosphoserine + fatty acid + H+
   note: natural substrates
   ids: MetaCyc RXN-20544
- phospholipase A2 (EC 3.1.1.4): N-(acyl)ethanolamine plasmalogen + H2O = 2-lyso-(N-acyl)ethanolamine plasmalogen + fatty acid + H+
   note: natural substrates, generic
   ids: MetaCyc RXN-20548
- phospholipase A2 (EC 3.1.1.4): N-acyl-2-lysophosphatidylethanolamine + H2O = sn-glycero-3-phospho-N-(acyl)ethanolamine + fatty acid + H+
   note: natural substrates, generic
   ids: MetaCyc RXN-20554
- phospholipase A2 (EC 3.1.1.4): N-acylphosphatidylethanolamine + H2O = N-acyl-2-lysophosphatidylethanolamine + fatty acid + H+
   note: natural substrates, generic
   ids: MetaCyc RXN-20558
- phospholipase A1 (EC 3.1.1.32): N-acylphosphatidylethanolamine + H2O = N-acyl-1-lysophosphatidylethanolamine + fatty acid + H+
   note: natural substrates, generic
   ids: MetaCyc RXN-20559
- phospholipase A2 (EC 3.1.1.4): N-acyl-1-lysophosphatidylethanolamine + H2O = sn-glycero-3-phospho-N-(acyl)ethanolamine + fatty acid + H+
   note: natural substrates, generic
   ids: MetaCyc RXN-20562
- lysophospholipase (EC 3.1.1.5): lysophospholipid + H2O = carboxylate + glycerophosphodiester + H+
   note: natural substrates
   ids: MetaCyc RXN-21069
-  (EC 3.1.1.M21): erythromycin A + H2O = hydrolyzed erythromycin A + H+
   note: natural substrates
   ids: MetaCyc RXN-21071
- triacylglycerol lipase (EC 3.1.1.3): triacyl-sn-glycerol + H2O = diacyl-sn-glycerol + fatty acid + H+
   note: natural substrates, generic
   ids: MetaCyc RXN-21399
- (4-O-methyl)-D-glucuronate---lignin esterase (EC 3.1.1.117): 4-O-methyl-D-glucopyranuronate ester + H2O = [glucuronoxylan] 4-O-methyl-D-glucuronate + lignin + H+
   note: natural substrates, polymer
   ids: MetaCyc RXN-21820
- orsellinate-depside hydrolase (EC 3.1.1.40): evernate + H2O = orsellinate + 3-methylorsellinate + H+
   note: natural substrates
   ids: MetaCyc RXN-22770
- orsellinate-depside hydrolase (EC 3.1.1.40): umbilicarate + H2O = orsellinate + 2-O-methylorsellinate + H+
   note: natural substrates
   ids: MetaCyc RXN-22771
- triacylglycerol lipase (EC 3.1.1.3): bis(2-ethylhexyl) adipate + H2O = adipate + 2-ethylhexan-1-ol + H+
   note: natural substrates
   ids: MetaCyc RXN-22976
-  (EC 3.1.1): diisobutyl phthalate + H2O = monoisobutyl phthalate + isobutanol + H+
   note: natural substrates
   ids: MetaCyc RXN-23211
-  (EC 3.1.1): monoisobutyl phthalate + H2O = phthalate + isobutanol + H+
   note: natural substrates
   ids: MetaCyc RXN-23212
-  (EC 3.1.1): [protein] C-terminal S-farnesyl-L-cysteine methyl ester + H2O = [protein] C-terminal S-farnesyl-L-cysteine + H+ + methanol
   note: natural substrates, protein
   ids: MetaCyc RXN-8409
-  (EC 3.1.1): enterobactin + H2O = H+ + N-(2,3-dihydroxybenzoyl)-L-serine
   note: natural substrates
   ids: MetaCyc RXN0-1661
-  (EC 3.1.1.M25): lipid A (E. coli) + H2O = 4-acylated lipid A (Salmonella) + (3R)-3-(tetradecanoyloxy)tetradecanoate + H+
   note: natural substrates, generic
   ids: MetaCyc RXN1R65-48
- wax-ester hydrolase (EC 3.1.1.50): long-chain alcohol--long-chain acyl wax ester + H2O = long-chain fatty alcohol + long-chain fatty acid + H+
   note: natural substrates, generic
   ids: MetaCyc WAX-ESTER-HYDROLASE-RXN
- chlorophyllide a hydrolase (EC 3.1.1.100): bacteriochlorophyll c + H2O = 8-ethyl-12-methyl-3-vinyl-bacteriochlorophyllide d + methanol + CO2
   note: natural substrates
   ids: BRENDA BS446194
- chlorophyllase (EC 3.1.1.14): bacteriochlorophyll a + H2O = phytol + bacteriochlorophyllide a
   note: natural substrates
   ids: BRENDA BS446193
- carboxylesterase (EC 3.1.1.1): 2alpha,17alpha-diethynyl-A-nor-5alpha-androstane-2beta,17beta-diol dipropionate + 2 H2O = anordiol + 2 propanoate
   note: natural substrates
   ids: BRENDA BS446040
- acylcarnitine hydrolase (EC 3.1.1.28): O-fatty-acyl-L-carnitine + H2O = a fatty acid + L-carnitine
   note: natural substrates, generic
   ids: BRENDA BR10651
- hormone-sensitive lipase (EC 3.1.1.79): 1,2-dioleoylglycerol + H2O = 2-oleoylglycerol + oleate
   note: natural substrates
   ids: BRENDA BS370760
- sn-1-specific diacylglycerol lipase (EC 3.1.1.116): 1-(9Z-octadecenoyl)-2-(9Z,12Z-octadecadienoyl)-sn-glycerol + H2O = (9Z)-octadecenoate + 2-(9Z,12Z-octadecadienoyl)-glycerol
   note: natural substrates
   ids: BRENDA BS458405
- sn-1-specific diacylglycerol lipase (EC 3.1.1.116): 1-(9Z-octadecenoyl)-2-(5Z,8Z,11Z,14Z-eicosatetraenoyl)-sn-glycerol + H2O = (9Z)-octadecenoate + 2-(5Z,8Z,11Z,14Z-eicosatetraenoyl)-glycerol
   note: natural substrates
   ids: BRENDA BS458404
- sterol esterase (EC 3.1.1.13); triacylglycerol lipase (EC 3.1.1.3); hormone-sensitive lipase (EC 3.1.1.79): dioleoylglycerol + H2O = oleoylglycerol + oleate
   note: natural substrates
   ids: BRENDA BS370936
- sn-1-specific diacylglycerol lipase (EC 3.1.1.116): 1-(9Z-octadecenoyl)-2-octadecanoyl-sn-glycerol + H2O = (9Z)-octadecenoate + 2-octadecanoylglycerol
   note: natural substrates
   ids: BRENDA BS458407
- aminoacyl-tRNA hydrolase (EC 3.1.1.29): diacetyl-lysyl-tRNALys + H2O = diacetyl-lysine + tRNALys
   note: natural substrates, nucleotide
   ids: BRENDA BS390201
- phospholipid sn-1 acylhydrolase (EC 3.1.1.118): 1,2-dioleoyl-phosphatidylcholine + H2O = 2-oleoyl-phosphatidylcholine + oleate
   note: natural substrates
   ids: BRENDA BS458402
- phospholipase A2 (EC 3.1.1.4): 1,2-dioleoyl-sn-glycero-3-phosphocholine + H2O = 1-oleoylglycerophosphocholine + oleic acid
   note: natural substrates
   ids: BRENDA BS398627
- feruloyl esterase (EC 3.1.1.73): feruloyloligosaccharide cell wall fragments + H2O = ferulic acid + oligosaccharide cell wall fragments
   note: natural substrates, protein
   ids: BRENDA BS369840
- quorum-quenching N-acyl-homoserine lactonase (EC 3.1.1.81): N-decanoyl-L-homoserine lactone + H2O = L-homoserine lactone + decanoate
   note: natural substrates
   ids: BRENDA BS406007
- triacylglycerol lipase (EC 3.1.1.3); hormone-sensitive lipase (EC 3.1.1.79): tripalmitin + H2O = dipalmitin + palmitate
   note: natural substrates
   ids: BRENDA BS364080
- lysophospholipase (EC 3.1.1.5): 1-monopalmitoyllysophosphatidylglycerol + H2O = glycerophosphoglycerol + palmitic acid
   note: natural substrates
   ids: BRENDA BS364334
- carboxylesterase (EC 3.1.1.1): (E)-2-(2-(6-((4-acetoxybenzyl)oxy)-2,3-dihydro-1H-xanthen-4-yl)vinyl)-3,3-dimethyl-1-propyl-3H-indolium + H2O = (E)-2-(2-(6-hydroxy-2,3-dihydro-1H-xanthen-4-yl)vinyl)-3,3-dimethyl-1-propyl-3H-indol-1-ium + 4-methylphenol + acetate
   note: natural substrates
   ids: BRENDA BS446007
- phospholipase A2 (EC 3.1.1.4); 1-alkyl-2-acetylglycerophosphocholine esterase (EC 3.1.1.47): 1-hexadecyl-2-acetyl-sn-glycerol-3-phosphocholine + H2O = 1-hexadecyl-sn-glycerol-3-phosphocholine + acetate
   note: natural substrates
   ids: BRENDA BS64536
- carboxylesterase (EC 3.1.1.1); acetylcholinesterase (EC 3.1.1.7); cholinesterase (EC 3.1.1.8); cocaine esterase (EC 3.1.1.84): heroin + H2O = 6-monoacetylmorphine + acetate
   note: natural substrates
   ids: BRENDA BS115470
- O-acetyl-ADP-ribose deacetylase (EC 3.1.1.106): 2''-O-acetyl-ADP-D-ribose + H2O = ADP-D-ribose + acetate
   note: natural substrates
   ids: BRENDA BR52749
- O-acetyl-ADP-ribose deacetylase (EC 3.1.1.106): 1''-O-acetyl-ADP-D-ribose + H2O = ADP-D-ribose + acetate
   note: natural substrates
   ids: BRENDA BS446010
- acetylcholinesterase (EC 3.1.1.7): acetylcholine chloride + H2O = choline chloride + acetate
   note: natural substrates
   ids: BRENDA BS390165
- carboxylesterase (EC 3.1.1.1): acetanilide + H2O = acetate + aniline
   note: natural substrates
   ids: BRENDA BS115432
- sialate O-acetylesterase (EC 3.1.1.53): N-acetyl-O-9-acetylneuraminate + H2O = N-acetylneuraminate + acetate
   note: natural substrates
   ids: BRENDA BS415692
- 1-alkyl-2-acetylglycerophosphocholine esterase (EC 3.1.1.47): platelet activating factor + H2O = acetate + deacetylated platelet activating factor
   note: natural substrates, generic
   ids: BRENDA BS415719
- N-acetylgalactosaminoglycan deacetylase (EC 3.1.1.58): beta-1,6-linked N-acetylglucosamine oligomers + H2O = partially de-N-acetylated beta-1,6-linked N-acetylglucosamine oligomer + acetate
   note: natural substrates, generic, polymer
   ids: BRENDA BS429210
- carboxylesterase (EC 3.1.1.1); acetylesterase (EC 3.1.1.6); acetylcholinesterase (EC 3.1.1.7); cholinesterase (EC 3.1.1.8); cocaine esterase (EC 3.1.1.84): 6-monoacetylmorphine + H2O = morphine + acetate
   note: natural substrates
   ids: BRENDA BS115471
- dihydrocoumarin hydrolase (EC 3.1.1.35): peracetic acid = acetic acid + H2O
   note: natural substrates
   ids: BRENDA BS370648
- 1-alkyl-2-acetylglycerophosphocholine esterase (EC 3.1.1.47): 2-acetyl-1-hexadecyl-sn-glycero-3-phosphocholine + 1-O-hexadecyl-sn-glycero-3-phosphocholine = 1-hexadecyl-sn-glycero-3-phosphocholine + 2-acetyl-1-hexadecyl-sn-glycero-3-phosphocholine
   note: natural substrates
   ids: BRENDA BS364280
- carboxylesterase (EC 3.1.1.1): butyl 2-[4-(4-cyano-2-fluorophenoxy)phenoxy]propanoate + H2O = cyhalofop + butanol
   note: natural substrates
   ids: BRENDA BS446202
- acylglycerol lipase (EC 3.1.1.23): arachidonoyl-7-hydroxy-6-methoxy-4-methylcoumarin ester + H2O = arachidonic acid + 7-hydroxy-6-methoxy-4-methylcoumarin
   note: natural substrates
   ids: BRENDA BS398731
- phospholipase A2 (EC 3.1.1.4): more = more
   note: natural substrates, generic
   ids: BRENDA BS1440
- tannase (EC 3.1.1.20): gallotannin + H2O = gallic acid + D-glucose
   note: natural substrates, generic
   ids: BRENDA BS390221
- hormone-sensitive lipase (EC 3.1.1.79): cholesteryl ester + H2O = cholesterol + a carboxylate
   note: natural substrates, generic
   ids: BRENDA BS370891
- phospholipase A2 (EC 3.1.1.4): diheptanoyl phosphatidylcholine + H2O = 1-heptanoyl-sn-glycerophosphocholine + heptanoic acid
   note: natural substrates
   ids: BRENDA BS398861
- 1-alkyl-2-acetylglycerophosphocholine esterase (EC 3.1.1.47): 2-acetyl-1-hexadecyl-sn-glycero-3-phosphocholine + 1-O-hexadecanoyl-sn-glycero-3-phosphocholine = 1-hexadecyl-sn-glycero-3-phosphocholine + 2-acetyl-1-hexadecanoyl-sn-glycero-3-phosphocholine
   note: natural substrates
   ids: BRENDA BS364281
- 1-alkyl-2-acetylglycerophosphocholine esterase (EC 3.1.1.47): 2-acetyl-1-hexadecyl-sn-glycero-3-phosphocholine + H2O = 1-hexadecyl-sn-glycero-3-phosphocholine + acetate
   note: natural substrates
   ids: BRENDA BS364279
- poly(3-hydroxybutyrate) depolymerase (EC 3.1.1.75): [(R)-3-hydroxybutanoate]n + H2O = [(R)-3-hydroxybutanoate]n-x + [(R)-3-hydroxybutanoate]x
   note: natural substrates, generic, polymer
   ids: BRENDA BR22648
- N-acetylgalactosaminoglycan deacetylase (EC 3.1.1.58): N-acetylgalactosaminoglycan + H2O = galactosaminoglycan + acetate
   note: natural substrates
   ids: BRENDA BS360658
- carboxymethylenebutenolidase (EC 3.1.1.45): olmesartan medoxomil + H2O = olmesartan + diacetyl
   note: natural substrates
   ids: BRENDA BS429357
- poly(3-hydroxybutyrate) depolymerase (EC 3.1.1.75): (3-hydroxy-phenylalkanoic acid)n + H2O = (3-hydroxy-phenylalkanoic acid)n-x + 3-hydroxy-phenylalkanoic acid
   note: natural substrates, generic, polymer
   ids: BRENDA BS369856
- tannase (EC 3.1.1.20): (-)-catechin gallate + H2O = (-)-catechin + gallic acid
   note: natural substrates
   ids: BRENDA BS445999
- tannase (EC 3.1.1.20): (-)-epicatechin gallate + H2O = (-)-epicatechin + gallic acid
   note: natural substrates
   ids: BRENDA BS390354
- cetraxate benzylesterase (EC 3.1.1.70): L-Tyr benzyl ester + H2O = benzyl alcohol + L-tyrosine
   note: natural substrates
   ids: BRENDA BS370546
- poly(3-hydroxyoctanoate) depolymerase (EC 3.1.1.76): poly(3-hydroxyalkanoate) + H2O = oligo(3-hydroxalkanoate)
   note: natural substrates, generic, polymer
   ids: BRENDA BS380730
- 1-alkyl-2-acetylglycerophosphocholine esterase (EC 3.1.1.47): F2-isoprostane phospholipid + H2O = F2-isoprostane + phospholipid
   note: natural substrates, generic
   ids: BRENDA BS383148
- 1-alkyl-2-acetylglycerophosphocholine esterase (EC 3.1.1.47): 3-O-hexadecyl-2-acetyl-sn-glycero-1-phosphocholine + H2O = 3-O-hexadecyl-sn-glycero-1-phosphocholine + acetate
   note: natural substrates
   ids: BRENDA BS415564
- 2-pyrone-4,6-dicarboxylate lactonase (EC 3.1.1.57): 2-pyrone-4,6-dicarboxylate + H2O = 4-carboxy-2-hydroxyhexa-2,4-dienedioate
   note: natural substrates
   ids: BRENDA BS358851
- aminoacyl-tRNA hydrolase (EC 3.1.1.29): peptidyl-tRNAL + H2O = peptide + tRNA
   note: natural substrates, generic, nucleotide
   ids: BRENDA BS390279
- aminoacyl-tRNA hydrolase (EC 3.1.1.29): peptidyl-tRNALys + H2O = peptide + tRNALys
   note: natural substrates, generic, nucleotide
   ids: BRENDA BS390280
- iron(III)-enterobactin esterase (EC 3.1.1.108): iron(III)-enterobactin + 3 H2O = iron(III)-N-(2,3-dihydroxybenzoyl)-L-serine complex + 2 N-(2,3-dihydroxybenzoyl)-L-serine
   note: natural substrates, generic
   ids: BRENDA BR52840
- iron(III)-enterobactin esterase (EC 3.1.1.108): iron(III)-enterobactin + H2O = iron(III)-N-(2,3-dihydroxybenzoyl)-L-serine trimer complex + N-(2,3-dihydroxybenzoyl)-L-serine
   note: natural substrates, generic
   ids: BRENDA BS448717
- fatty-acyl-ethyl-ester synthase (EC 3.1.1.67): fatty acid + ethanol = fatty acyl ethyl ester + H2O
   note: natural substrates, generic
   ids: BRENDA BS360673
- carboxylesterase (EC 3.1.1.1): ethyl 2-[4-[(6-chloroquinoxalin-2-yl)oxy]phenoxy]propanoate + H2O = quizalofop-P + ethanol
   note: natural substrates
   ids: BRENDA BS446258
- rhamnogalacturonan acetylesterase (EC 3.1.1.86): acetylated rhamnogalacturonan I + H2O = acetate + deacetylated rhamnogalacturonan I
   note: natural substrates, generic
   ids: BRENDA BS410702
- feruloyl esterase (EC 3.1.1.73): feruloyl xylooligosaccharide + H2O = ferulic acid + xylooligosaccharide
   note: natural substrates, generic, polymer
   ids: BRENDA BS369841
- phospholipase A2 (EC 3.1.1.4): phospholipid + H2O = lysophospholipid + fatty acid
   note: natural substrates, generic
   ids: BRENDA BS390288
- retinoid isomerohydrolase (EC 3.1.1.64): an all-trans-retinyl fatty acyl ester + H2O = 11-cis-retinol + a fatty acid
   note: natural substrates, generic
   ids: BRENDA BR22645
- sn-1-specific diacylglycerol lipase (EC 3.1.1.116): sn-1-stearoyl-2-arachidonoyl-glycerol + H2O = 2-arachidonoylglycerol + stearate
   note: natural substrates
   ids: BRENDA BS458690
- all-trans-retinyl ester 13-cis isomerohydrolase (EC 3.1.1.90): an all-trans-retinyl fatty acyl ester + H2O = 13-cis-retinol + a fatty acid
   note: natural substrates, generic
   ids: BRENDA BR49834
- D-aminoacyl-tRNA deacylase (EC 3.1.1.96): a D-aminoacyl-tRNA + H2O = a D-amino acid + tRNA
   note: natural substrates, generic, nucleotide
   ids: BRENDA BR50891
- aminoacyl-tRNA hydrolase (EC 3.1.1.29); D-aminoacyl-tRNA deacylase (EC 3.1.1.96): Gly-tRNAAla + H2O = Gly + tRNAAla
   note: natural substrates, generic, nucleotide
   ids: BRENDA BS423630
- aminoacyl-tRNA hydrolase (EC 3.1.1.29): peptidyl-tRNA + H2O = peptide + tRNA
   note: natural substrates, generic, nucleotide
   ids: BRENDA BS390278
- triacylglycerol lipase (EC 3.1.1.3): tricaprylin + H2O = dicaprylin + caprylate
   note: natural substrates
   ids: BRENDA BS364128
- triacylglycerol lipase (EC 3.1.1.3): trimyristin + H2O = dimyristin + myristate
   note: natural substrates
   ids: BRENDA BS364132
- D-aminoacyl-tRNA deacylase (EC 3.1.1.96): D-aminoacyl-tRNA + H2O = D-amino acid + tRNA
   note: natural substrates, generic, nucleotide
   ids: BRENDA BS429228
- D-aminoacyl-tRNA deacylase (EC 3.1.1.96): D-Tyr-tRNA + H2O = D-Tyr + tRNA
   note: natural substrates, generic, nucleotide
   ids: BRENDA BS429234
- N-acetylgalactosaminoglycan deacetylase (EC 3.1.1.58): N-acetylated beta-(1->6)-N-acetylglucosamine polymer + H2O = N-deacetylated beta-(1->6)-N-acetylglucosamine polymer + acetate
   note: natural substrates, generic, polymer
   ids: BRENDA BS429315
- poly(3-hydroxyoctanoate) depolymerase (EC 3.1.1.76): poly(3-hydroxyoctanoate-co-3-hydroxyhexanoate) + H2O = (R)-3-hydroxyoctanoate
   note: natural substrates, generic, polymer
   ids: BRENDA BS429370
- feruloyl esterase (EC 3.1.1.73): 5-O-[(E)-feruloyl]-[O-beta-D-xylopyranosyl-(1-2)]-O-alpha-L-arabino-furanosyl-[1-3]-O-beta-D-xylopyranosyl-(1-4)-D-xylopyranose + H2O = ferulic acid + [O-beta-D-xylopyranosyl-(1-2)]-O-alpha-L-arabino-furanosyl-[1-3]-O-beta-D-xylopyranosyl-(1-4)-D-xylopyranose
   note: natural substrates
   ids: BRENDA BS383038
- quorum-quenching N-acyl-homoserine lactonase (EC 3.1.1.81): N-dodecanoyl-L-homoserine lactone + H2O = L-homoserine lactone + dodecanoate
   note: natural substrates
   ids: BRENDA BS406010
- teichoic acid D-alanine hydrolase (EC 3.1.1.103): [(4-D-Ala)-(2-GlcNAc)-Rib-ol-P]n-[Gro-P]m-ManNAc-GlcNAc-PP-peptidoglycan + H2O = [(2-GlcNAc)-Rib-ol-P]n-[Gro-P]m-ManNAc-GlcNAc-PP-peptidoglycan + D-alanine
   note: natural substrates, generic
   ids: BRENDA BS442599
- phospholipase A1 (EC 3.1.1.32): phosphatidic acid + H2O = 2-acyl-lysophosphatidic acid + a carboxylate
   note: natural substrates, generic
   ids: BRENDA BS364098
- phosphatidylserine sn-1 acylhydrolase (EC 3.1.1.111); phospholipase A1 (EC 3.1.1.32): phosphatidylserine + H2O = 2-acyl-1-glycerophosphoserine + a carboxylate
   note: natural substrates, generic
   ids: BRENDA BS364097
- iron(III)-enterobactin esterase (EC 3.1.1.108): iron(III)-enterobactin + H2O = iron(III)-N-(2,3-dihydroxybenzoyl)-L-serine trimer complex
   note: natural substrates, generic
   ids: BRENDA BR52841
- iron(III)-enterobactin esterase (EC 3.1.1.108): iron(III)-N-(2,3-dihydroxybenzoyl)-L-serine trimer complex + H2O = iron(III)-N-(2,3-dihydroxybenzoyl)-L-serine dimer complex + N-(2,3-dihydroxybenzoyl)-L-serine
   note: natural substrates, generic
   ids: BRENDA BS448719
- iron(III)-enterobactin esterase (EC 3.1.1.108): iron(III)-N-(2,3-dihydroxybenzoyl)-L-serine trimer + H2O = iron(III)-N-(2,3-dihydroxybenzoyl)-L-serine dimer complex + N-(2,3-dihydroxybenzoyl)-L-serine
   note: natural substrates, generic
   ids: BRENDA BR52842
- iron(III)-enterobactin esterase (EC 3.1.1.108): iron(III)-N-(2,3-dihydroxybenzoyl)-L-serine dimer complex + H2O = iron(III)-N-(2,3-dihydroxybenzoyl)-L-serine complex + N-(2,3-dihydroxybenzoyl)-L-serine
   note: natural substrates, generic
   ids: BRENDA BR52843
- O-acetyl-ADP-ribose deacetylase (EC 3.1.1.106): [protein]-ADP-D-ribose + H2O = [protein] + ADP-D-ribose
   note: natural substrates
   ids: BRENDA BS446428
- O-acetyl-ADP-ribose deacetylase (EC 3.1.1.106): [SRPK2 protein]-ADP-D-ribose + H2O = [SRPK2 protein] + ADP-D-ribose
   note: natural substrates
   ids: BRENDA BS446446
- acetylxylan esterase (EC 3.1.1.72): acetylated xylan + H2O = partially deacetylated xylan + acetate
   note: natural substrates, polymer
   ids: BRENDA BS429176
- teichoic acid D-alanine hydrolase (EC 3.1.1.103): [(4-D-Ala)-(2-GlcNAc)-Rib-ol-P]n-[Gro-P]m-beta-D-ManNAc-(1->4)-alpha-D-GlcNAc-P-peptidoglycan + n H2O = [(2-GlcNAc)-Rib-ol-P]n-[Gro-P]m-beta-D-ManNAc-(1->4)-alpha-D-GlcNAc-P-peptidoglycan + n D-alanine
   note: natural substrates, generic
   ids: BRENDA BR52330
- poly(3-hydroxyoctanoate) depolymerase (EC 3.1.1.76): poly(3-hydroxybutyrate) + H2O = oligo(3-hydroxybutyrate)
   note: natural substrates, generic, polymer
   ids: BRENDA BS380731
- zearalenone hydrolase (EC 3.1.1.B12): zearalenone + H2O = 2,4-dihydroxy-6-[(1E,10S)-10-hydroxy-6-oxoundec-1-en-1-yl]-benzoic acid
   note: natural substrates
   ids: BRENDA BR53395
- chlorophyllase (EC 3.1.1.14): 13-OH-chlorophyll a + H2O = phytol + 13-OH-chlorophyllide a
   note: natural substrates
   ids: BRENDA BS363960
- carboxymethylenebutenolidase (EC 3.1.1.45): trans-5-chloro-2-methyldienelactone + H2O = 5-chloro-2-methylmaleylacetate
   note: natural substrates
   ids: BRENDA BS364267
- carboxymethylenebutenolidase (EC 3.1.1.45): cis-2-chloro-3-methyldienelactone + H2O = 2-chloro-3-methylmaleylacetate
   note: natural substrates
   ids: BRENDA BS364268
- carboxymethylenebutenolidase (EC 3.1.1.45): cis-2-chloro-5-methyldienelactone + H2O = 2-chloro-5-methylmaleylacetate
   note: natural substrates
   ids: BRENDA BS364272
- 1-alkyl-2-acetylglycerophosphocholine esterase (EC 3.1.1.47): 2-hexadecyl-1-alkyl-sn-glycero-3-phosphocholine + H2O = 1-hexadecyl-sn-glycero-3-phosphocholine + acetate
   note: natural substrates, generic
   ids: BRENDA BS364278
- 1-alkyl-2-acetylglycerophosphocholine esterase (EC 3.1.1.47): 2-acetyl-1-O-alkyl-sn-glycero-3-phosphoric acid + H2O = 1-O-alkyl-sn-glycero-3-phosphoric acid + acetate
   note: natural substrates, generic
   ids: BRENDA BS364310
- cutinase (EC 3.1.1.74): cutin + H2O = 16-hydroxyhexadecanoic acid + 10,16-dihydroxyhexadecanoic acid + 9,10,18-trihydroxyoctadecanoic acid
   note: natural substrates
   ids: BRENDA BS429226
- juvenile-hormone esterase (EC 3.1.1.59): juvenile hormone + H2O = Juvenile hormone acid + methanol
   note: natural substrates
   ids: BRENDA BS12513
- carboxylesterase (EC 3.1.1.1): methyl 2-(4-[[3-chloro-5-(trifluoromethyl)pyridin-2-yl]oxy]phenoxy)propanoate + H2O = haloxyfop-P + methanol
   note: natural substrates
   ids: BRENDA BS446304
- (4-O-methyl)-D-glucuronate---lignin esterase (EC 3.1.1.117): 4-O-methyl-D-glucuroxylan methyl ester + H2O = 4-O-methyl-D-glucuroxylan + methanol
   note: natural substrates, generic
   ids: BRENDA BS458469
- (4-O-methyl)-D-glucuronate---lignin esterase (EC 3.1.1.117): 4-O-methyl-D-glucuronoxylan methyl ester + H2O = 4-O-methyl-D-glucuronoxylan + methanol
   note: natural substrates, generic, polymer
   ids: BRENDA BS458468
- protein phosphatase methylesterase-1 (EC 3.1.1.89): [phosphatase 2A protein]-leucine methyl ester + H2O = [phosphatase 2A protein]-leucine + methanol
   note: natural substrates, generic, protein
   ids: BRENDA BR49833
- carboxylesterase (EC 3.1.1.1): methyl 1H-indole-3-carboxylate + H2O = methanol + 1H-indole-3-carboxylate
   note: natural substrates
   ids: BRENDA BS418004
- tannase (EC 3.1.1.20): tannic acid + 10 H2O = 10 gallic acid + glucose
   note: natural substrates
   ids: BRENDA BS363975
- tannase (EC 3.1.1.20): (-)-gallocatechin gallate + H2O = (-)-gallocatechin + gallic acid
   note: natural substrates
   ids: BRENDA BS446000
- quorum-quenching N-acyl-homoserine lactonase (EC 3.1.1.81): N-hexanoyl-L-homoserine lactone + H2O = L-homoserine lactone + hexanoate
   note: natural substrates
   ids: BRENDA BS406017
- carboxylesterase (EC 3.1.1.1): butyl 2-(4-[[5-(trifluoromethyl)pyridin-2-yl]oxy]phenoxy)propanoate + H2O = fluazifop-P + butanol
   note: natural substrates
   ids: BRENDA BS446201
- quorum-quenching N-acyl-homoserine lactonase (EC 3.1.1.81): N-decanoyl-L-homoserine lactone + H2O = N-decanoyl-L-homoserine
   note: natural substrates
   ids: BRENDA BS380674
- triacylglycerol lipase (EC 3.1.1.3): (RS)-1-phenylethanol + vinyl acetate = (R)-1-phenylethyl acetate + acetaldehyde + (S)-1-phenylethanol
   note: natural substrates
   ids: BRENDA BS380436
- poly(3-hydroxyoctanoate) depolymerase (EC 3.1.1.76): poly(3-hydroxyalkanoate) + H2O = oligo(3-hydroxyalkanoate) + 3-hydroxyalkanoate
   note: natural substrates, generic, polymer
   ids: BRENDA BS380729
- poly(3-hydroxyoctanoate) depolymerase (EC 3.1.1.76): [oxycarbonyl[(R)-2-pentylethylene]]n + H2O = [oxycarbonyl[(R)-2-pentylethylene]]m + [oxycarbonyl[(R)-2-pentylethylene]]g
   note: natural substrates, generic, polymer
   ids: BRENDA BR26095
- phospholipid sn-1 acylhydrolase (EC 3.1.1.118): 1,2-dioleoyl-phosphatidylglycerol + H2O = 2-oleoyl-phosphatidylglycerol + oleate
   note: natural substrates, generic
   ids: BRENDA BS458403
- carboxymethylenebutenolidase (EC 3.1.1.45): 4-carboxymethylene-but-2-ene-4-olide + H2O = (2E)-4-oxohex-2-enedioic acid
   note: natural substrates
   ids: BRENDA BS386142
- carboxylesterase (EC 3.1.1.1): mycophenolate mofetil + H2O = mycophenolic acid + mofetil
   note: natural substrates
   ids: BRENDA BS410904
- p-coumaroyl esterase (EC 3.1.1.B10): a ((E)-4-coumaroyl)-polysaccharide + H2O = (E)-4-coumarate + a polysaccharide
   note: natural substrates, generic
   ids: BRENDA BR51688
- ergosteryl-3beta-O-L-aspartate hydrolase (EC 3.1.1.B13): ergosteryl-3beta-O-L-aspartate + H2O = ergosterol + L-aspartate
   note: natural substrates
   ids: BRENDA BR53403
- sialate O-acetylesterase (EC 3.1.1.53): CMP-O9-acetyl-N-acetylneuraminate + H2O = CMP-N-acetylneuraminate + acetate
   note: natural substrates
   ids: BRENDA BS415610
- quorum-quenching N-acyl-homoserine lactonase (EC 3.1.1.81): N-dodecanoyl-L-homoserine lactone + H2O = N-dodecanoyl-L-homoserine
   note: natural substrates
   ids: BRENDA BS398953
- carboxylesterase (EC 3.1.1.1): cocaine + H2O = O-benzoylecgonine + methanol
   note: natural substrates
   ids: BRENDA BS363906
- alpha-amino-acid esterase (EC 3.1.1.43); cetraxate benzylesterase (EC 3.1.1.70): L-Phe benzyl ester + H2O = benzyl alcohol + L-phenylalanine
   note: natural substrates
   ids: BRENDA BS370545
- carboxylesterase (EC 3.1.1.1): (S)-1-(6-fluoro-2-methyl-3,4-dihydroquinolin-1(2H)-yl)-2-(isoquinolin-5-yloxy)ethanone + H2O = (2S)-6-fluoro-2-methyl-1,2,3,4-tetrahydroquinoline + (isoquinolin-5-yloxy)acetic acid
   note: natural substrates
   ids: BRENDA BS410676
- carboxylesterase (EC 3.1.1.1): clopidogrel + H2O = (2S)-(2-chlorophenyl)(6,7-dihydrothieno[3,2-c]pyridin-5(4H)-yl)ethanoic acid + methanol
   note: natural substrates
   ids: BRENDA BS410781
- poly(ethylene terephthalate) hydrolase (EC 3.1.1.101): (ethylene terephthalate)n + H2O = (ethylene terephthalate)n-1 + 4-[(2-hydroxyethoxy)carbonyl]benzoate
   note: natural substrates, generic
   ids: BRENDA BR51769